# m-chlorophenylpiperazine
Type: synthetic organic

Targets:
- 5-HT1D receptor [HTR1D] (antagonist; pKi 6.7; human; PMID 1652050)
- 5-ht1e receptor [HTR1E] (agonist, partial agonist; pKi 5.4; human; PMID 14744596)
- 5-HT2A receptor [HTR2A] (agonist, partial agonist; pKi 6.8-7.5; human; PMID 15322733, 8534270, 9933142)
- 5-HT2A receptor [Htr2a] (agonist, partial agonist; pKi 6.4; rat; PMID 11104741)
- 5-HT2B receptor [Htr2b] (agonist, partial agonist; pKi 7.6; rat; PMID 8450835)
- 5-HT2B receptor [HTR2B] (agonist, partial agonist; pKi 7.4-8.5; human; PMID 15322733, 11104741, 9933142, 9459568, 12970106)
- 5-HT2C receptor [HTR2C] (agonist, partial agonist; pKi 6.5-8.5; human; PMID 15322733, 9933142, 12970106, 10217294, 10611640, 14709324)
- 5-HT2C receptor [Htr2c] (agonist, partial agonist; pKi 7.2; rat; PMID 11104741)
- 5-HT6 receptor [Htr6] (agonist, full agonist; pKi 5.6; rat; PMID 7680751)
- 5-HT7 receptor [Htr7] (agonist, full agonist; pKi 6.4-6.6; rat; PMID 8394362)